Organism: Staphylococcus aureus (strain Mu3 / ATCC 700698)

Member: tRNA (guanine-N(7)-)-methyltransferase, gene trmB (SAHV_1734), UniProt A7X3I5, EC 2.1.1.33
  guanosine(46) in tRNA + S-adenosyl-L-methionine = N(7)-methylguanosine(46) in tRNA + S-adenosyl-L-homocysteine [RHEA:42708]
  Function: Catalyzes the formation of N(7)-methylguanine at position 46 (m7G46) in tRNA.
  Evidence for the pathway: by sequence model

Pathway: N(7)-methylguanine-tRNA biosynthesis (trna modification) in Staphylococcus aureus (strain Mu3 / ATCC 700698).
